Pathway: IMP biosynthesis via de novo pathway
Organism: Homo sapiens (Human)

Class: Purine metabolism

Sub-pathway: N(1)-(5-phospho-D-ribosyl)glycinamide from 5-phospho-alpha-D-ribose 1-diphosphate
Step 1 of 2: Amidophosphoribosyltransferase, gene PPAT, UniProt Q06203, EC 2.4.2.14
  5-phospho-alpha-D-ribose 1-diphosphate + L-glutamine + H2O => 5-phospho-beta-D-ribosylamine + L-glutamate + diphosphate [RHEA:14905]
  Cofactors: Mg(2+), [4Fe-4S] cluster
  Function: Catalyzes the formation of phosphoribosylamine from phosphoribosylpyrophosphate (PRPP) and glutamine.
  Evidence for the pathway: by similarity
Step 2 of 2: Trifunctional purine biosynthetic protein adenosine-3, gene GART, UniProt P22102, EC 6.3.4.13, 6.3.3.1, 2.1.2.2
  5-phospho-beta-D-ribosylamine + glycine + ATP => N(1)-(5-phospho-beta-D-ribosyl)glycinamide + ADP + phosphate + H(+) [RHEA:17453] PMID:20631005, PMID:2183217
  N(1)-(5-phospho-beta-D-ribosyl)glycinamide + (6R)-10-formyltetrahydrofolate => N(2)-formyl-N(1)-(5-phospho-beta-D-ribosyl)glycinamide + (6S)-5,6,7,8-tetrahydrofolate + H(+) [RHEA:15053] PMID:12450384, PMID:12755606
  2-formamido-N(1)-(5-O-phospho-beta-D-ribosyl)acetamidine + ATP => 5-amino-1-(5-phospho-beta-D-ribosyl)imidazole + ADP + phosphate + H(+) [RHEA:23032] PMID:20631005, PMID:2183217
  Cofactors: Mg(2+), Mn(2+)
  Evidence for the pathway: curator inference (PMID:2183217)

Sub-pathway: N(2)-formyl-N(1)-(5-phospho-D-ribosyl)glycinamide from N(1)-(5-phospho-D-ribosyl)glycinamide (10-formyl THF route)
Step 1 of 1: Trifunctional purine biosynthetic protein adenosine-3, gene GART, UniProt P22102, EC 6.3.4.13, 6.3.3.1, 2.1.2.2
  5-phospho-beta-D-ribosylamine + glycine + ATP => N(1)-(5-phospho-beta-D-ribosyl)glycinamide + ADP + phosphate + H(+) [RHEA:17453] PMID:20631005, PMID:2183217
  N(1)-(5-phospho-beta-D-ribosyl)glycinamide + (6R)-10-formyltetrahydrofolate => N(2)-formyl-N(1)-(5-phospho-beta-D-ribosyl)glycinamide + (6S)-5,6,7,8-tetrahydrofolate + H(+) [RHEA:15053] PMID:12450384, PMID:12755606
  2-formamido-N(1)-(5-O-phospho-beta-D-ribosyl)acetamidine + ATP => 5-amino-1-(5-phospho-beta-D-ribosyl)imidazole + ADP + phosphate + H(+) [RHEA:23032] PMID:20631005, PMID:2183217
  Cofactors: Mg(2+), Mn(2+)
  Evidence for the pathway: curator inference (PMID:2183217)

Sub-pathway: 5-amino-1-(5-phospho-D-ribosyl)imidazole from N(2)-formyl-N(1)-(5-phospho-D-ribosyl)glycinamide
Step 1 of 2: Phosphoribosylformylglycinamidine synthase, gene PFAS, UniProt O15067, EC 6.3.5.3
  N(2)-formyl-N(1)-(5-phospho-beta-D-ribosyl)glycinamide + L-glutamine + ATP + H2O => 2-formamido-N(1)-(5-O-phospho-beta-D-ribosyl)acetamidine + L-glutamate + ADP + phosphate + H(+) [RHEA:17129] PMID:10548741
  Location: Cytoplasm
  Evidence for the pathway: curator inference (PMID:10548741)
Step 2 of 2: Trifunctional purine biosynthetic protein adenosine-3, gene GART, UniProt P22102, EC 6.3.4.13, 6.3.3.1, 2.1.2.2
  5-phospho-beta-D-ribosylamine + glycine + ATP => N(1)-(5-phospho-beta-D-ribosyl)glycinamide + ADP + phosphate + H(+) [RHEA:17453] PMID:20631005, PMID:2183217
  N(1)-(5-phospho-beta-D-ribosyl)glycinamide + (6R)-10-formyltetrahydrofolate => N(2)-formyl-N(1)-(5-phospho-beta-D-ribosyl)glycinamide + (6S)-5,6,7,8-tetrahydrofolate + H(+) [RHEA:15053] PMID:12450384, PMID:12755606
  2-formamido-N(1)-(5-O-phospho-beta-D-ribosyl)acetamidine + ATP => 5-amino-1-(5-phospho-beta-D-ribosyl)imidazole + ADP + phosphate + H(+) [RHEA:23032] PMID:20631005, PMID:2183217
  Cofactors: Mg(2+), Mn(2+)
  Evidence for the pathway: curator inference (PMID:12450384)

Sub-pathway: 5-amino-1-(5-phospho-D-ribosyl)imidazole-4-carboxylate from 5-amino-1-(5-phospho-D-ribosyl)imidazole (carboxylase route)
Step 1 of 1: Bifunctional phosphoribosylaminoimidazole carboxylase/phosphoribosylaminoimidazole succinocarboxamide synthetase, gene PAICS, UniProt P22234, EC 4.1.1.21, 6.3.2.6
  5-amino-1-(5-phospho-D-ribosyl)imidazole-4-carboxylate + L-aspartate + ATP => (2S)-2-[5-amino-1-(5-phospho-beta-D-ribosyl)imidazole-4-carboxamido]succinate + ADP + phosphate + 2 H(+) [RHEA:22628] PMID:17224163, PMID:31600779
  5-amino-1-(5-phospho-beta-D-ribosyl)imidazole + CO2 => 5-amino-1-(5-phospho-D-ribosyl)imidazole-4-carboxylate + H(+) [RHEA:10792] PMID:17224163, PMID:31600779
  Evidence for the pathway: curator inference (PMID:31600779)

Sub-pathway: 5-amino-1-(5-phospho-D-ribosyl)imidazole-4-carboxamide from 5-amino-1-(5-phospho-D-ribosyl)imidazole-4-carboxylate
Step 1 of 2: Bifunctional phosphoribosylaminoimidazole carboxylase/phosphoribosylaminoimidazole succinocarboxamide synthetase, gene PAICS, UniProt P22234, EC 4.1.1.21, 6.3.2.6
  5-amino-1-(5-phospho-D-ribosyl)imidazole-4-carboxylate + L-aspartate + ATP => (2S)-2-[5-amino-1-(5-phospho-beta-D-ribosyl)imidazole-4-carboxamido]succinate + ADP + phosphate + 2 H(+) [RHEA:22628] PMID:17224163, PMID:31600779
  5-amino-1-(5-phospho-beta-D-ribosyl)imidazole + CO2 => 5-amino-1-(5-phospho-D-ribosyl)imidazole-4-carboxylate + H(+) [RHEA:10792] PMID:17224163, PMID:31600779
  Evidence for the pathway: curator inference (PMID:31600779)
Step 2 of 2: Adenylosuccinate lyase, gene ADSL, UniProt P30566, EC 4.3.2.2
  N(6)-(1,2-dicarboxyethyl)-AMP = fumarate + AMP [RHEA:16853] PMID:16973378, PMID:22812634
  (2S)-2-[5-amino-1-(5-phospho-beta-D-ribosyl)imidazole-4-carboxamido]succinate = 5-amino-1-(5-phospho-beta-D-ribosyl)imidazole-4-carboxamide + fumarate [RHEA:23920] PMID:16973378, PMID:22812634
  Regulation: The enzyme reaction kinetics indicate cooperativity between subunits.
  Function: Catalyzes two non-sequential steps in de novo AMP synthesis: converts (S)-2-(5-amino-1-(5-phospho-D-ribosyl)imidazole-4-carboxamido)succinate (SAICAR) to fumarate plus 5-amino-1-(5-phospho-D-ribosyl)imidazole-4-carboxamide, and thereby also contributes to de novo IMP synthesis, and converts succinyladenosine monophosphate (SAMP) to AMP and fumarate.

Sub-pathway: 5-formamido-1-(5-phospho-D-ribosyl)imidazole-4-carboxamide from 5-amino-1-(5-phospho-D-ribosyl)imidazole-4-carboxamide (10-formyl THF route)
Step 1 of 1: Bifunctional purine biosynthesis protein ATIC, gene ATIC, UniProt P31939, EC 2.1.2.3, 3.5.4.10
  (6R)-10-formyltetrahydrofolate + 5-amino-1-(5-phospho-beta-D-ribosyl)imidazole-4-carboxamide => 5-formamido-1-(5-phospho-D-ribosyl)imidazole-4-carboxamide + (6S)-5,6,7,8-tetrahydrofolate [RHEA:22192] PMID:10985775, PMID:11948179, PMID:9378707
  10-formyldihydrofolate + 5-amino-1-(5-phospho-beta-D-ribosyl)imidazole-4-carboxamide => 5-formamido-1-(5-phospho-D-ribosyl)imidazole-4-carboxamide + 7,8-dihydrofolate [RHEA:59144] PMID:10985775
  5-formamido-1-(5-phospho-D-ribosyl)imidazole-4-carboxamide => IMP + H2O [RHEA:18445] PMID:11948179, PMID:14756554
  5-amino-1-(5-phospho-D-ribosyl)imidazole-4-thiocarboxamide + 10-formyldihydrofolate => 6-thio-IMP + 7,8-dihydrofolate + H2O [RHEA:62676] PMID:10985775
  Regulation: AMP and XMP inhibit AICAR formyltransferase activity (PubMed:10985775). AICAR formyltransferase activity is inhibited by N-(6-fluoro-1-oxo-1,2-dihydroisoquinolin-7-yl)-5- [(3R)-3-hydroxypyrrolidin-1-yl]thiophene-2-sulfonamide (LSN 3213128), which acts as a tumor suppression in cancer cell lines (PubMed:29072452).
  Location: Cytoplasm, cytosol
  Evidence for the pathway: experimental (PMID:11948179)

Sub-pathway: IMP from 5-formamido-1-(5-phospho-D-ribosyl)imidazole-4-carboxamide
Step 1 of 1: Bifunctional purine biosynthesis protein ATIC, gene ATIC, UniProt P31939, EC 2.1.2.3, 3.5.4.10
  (6R)-10-formyltetrahydrofolate + 5-amino-1-(5-phospho-beta-D-ribosyl)imidazole-4-carboxamide => 5-formamido-1-(5-phospho-D-ribosyl)imidazole-4-carboxamide + (6S)-5,6,7,8-tetrahydrofolate [RHEA:22192] PMID:10985775, PMID:11948179, PMID:9378707
  10-formyldihydrofolate + 5-amino-1-(5-phospho-beta-D-ribosyl)imidazole-4-carboxamide => 5-formamido-1-(5-phospho-D-ribosyl)imidazole-4-carboxamide + 7,8-dihydrofolate [RHEA:59144] PMID:10985775
  5-formamido-1-(5-phospho-D-ribosyl)imidazole-4-carboxamide => IMP + H2O [RHEA:18445] PMID:11948179, PMID:14756554
  5-amino-1-(5-phospho-D-ribosyl)imidazole-4-thiocarboxamide + 10-formyldihydrofolate => 6-thio-IMP + 7,8-dihydrofolate + H2O [RHEA:62676] PMID:10985775
  Regulation: AMP and XMP inhibit AICAR formyltransferase activity (PubMed:10985775). AICAR formyltransferase activity is inhibited by N-(6-fluoro-1-oxo-1,2-dihydroisoquinolin-7-yl)-5- [(3R)-3-hydroxypyrrolidin-1-yl]thiophene-2-sulfonamide (LSN 3213128), which acts as a tumor suppression in cancer cell lines (PubMed:29072452).
  Location: Cytoplasm, cytosol
  Function: Bifunctional enzyme that catalyzes the last two steps of purine biosynthesis (PubMed:11948179, PubMed:14756554). Acts as a transformylase that incorporates a formyl group to the AMP analog AICAR (5-amino-1-(5-phospho-beta-D-ribosyl)imidazole-4-carboxamide) to produce the intermediate formyl-AICAR (FAICAR) (PubMed:10985775, PubMed:11948179, PubMed:9378707). Can use both 10-formyldihydrofolate and 10-formyltetrahydrofolate as the formyl donor in this reaction (PubMed:10985775). Also catalyzes the cyclization of FAICAR to inosine monophosphate (IMP) (PubMed:11948179, PubMed:14756554). Is able to convert thio-AICAR to 6-mercaptopurine ribonucleotide, an inhibitor of purine biosynthesis used in the treatment of human leukemias (PubMed:10985775). Promotes insulin receptor/INSR autophosphorylation and is involved in INSR internalization (PubMed:25687571).
  Evidence for the pathway: experimental (PMID:11948179)
